Relations of Homo sapiens 2''-O-acetyl-ADP-D-ribose(2-) in HumanCyc, through Pathway Commons
These relations were computed from reaction records, so a cited paper may support only one of the underlying steps.

2''-O-acetyl-ADP-D-ribose(2-) is used to produce 3''-O-acetyl-ADP-D-ribose(2-).